Organism: Escherichia coli O8 (strain IAI1)

Sub-pathway: protoheme from protoporphyrin-IX
Step 1 of 1: Ferrochelatase, gene hemH (ECIAI1_0478), UniProt B7M3W7, EC 4.98.1.1
  heme b + 2 H(+) = protoporphyrin IX + Fe(2+) [RHEA:22584]
  Location: Cytoplasm
  Function: Catalyzes the ferrous insertion into protoporphyrin IX.
  Evidence for the pathway: by sequence model

Pathway: protoheme biosynthesis (porphyrin-containing compound metabolism) in Escherichia coli O8 (strain IAI1).
